Methyltestosterone
Chrysemys picta, Comparative Toxicogenomics Database, MeSH D008777

Interactions in context:
- Methyltestosterone binds to and results in increased activity of AR protein (PMID 33049310)
- Methyltestosterone binds to and results in increased activity of ESR1 protein (PMID 33049310)
